Organism: Escherichia coli O17:K52:H18 (strain UMN026 / ExPEC)

Sub-pathway: 2-hydroxy-3-oxobutyl phosphate from D-ribulose 5-phosphate
Step 1 of 1: 3,4-dihydroxy-2-butanone 4-phosphate synthase, gene ribB (ECUMN_3529), UniProt B7ND35, EC 4.1.99.12
  D-ribulose 5-phosphate = (2S)-2-hydroxy-3-oxobutyl phosphate + formate + H(+) [RHEA:18457]
  Cofactors: Mg(2+), Mn(2+)
  Evidence for the pathway: by sequence model

Sub-pathway: 5-amino-6-(D-ribitylamino)uracil from GTP
Step 1 of 4: GTP cyclohydrolase-2, gene ribA (ECUMN_1579), UniProt B7N493, EC 3.5.4.25
  GTP + 4 H2O = 2,5-diamino-6-hydroxy-4-(5-phosphoribosylamino)-pyrimidine + formate + 2 phosphate + 3 H(+) [RHEA:23704]
  Cofactors: Zn(2+)
  Evidence for the pathway: by sequence model

Sub-pathway: riboflavin from 2-hydroxy-3-oxobutyl phosphate and 5-amino-6-(D-ribitylamino)uracil
Step 1 of 2: 6,7-dimethyl-8-ribityllumazine synthase, gene ribH (ECUMN_0453), UniProt B7N8W7, EC 2.5.1.78
  (2S)-2-hydroxy-3-oxobutyl phosphate + 5-amino-6-(D-ribitylamino)uracil = 6,7-dimethyl-8-(1-D-ribityl)lumazine + phosphate + 2 H2O + H(+) [RHEA:26152]
  Function: Catalyzes the formation of 6,7-dimethyl-8-ribityllumazine by condensation of 5-amino-6-(D-ribitylamino)uracil with 3,4-dihydroxy-2-butanone 4-phosphate. This is the penultimate step in the biosynthesis of riboflavin.
  Evidence for the pathway: by sequence model

Pathway: riboflavin biosynthesis (cofactor biosynthesis) in Escherichia coli O17:K52:H18 (strain UMN026 / ExPEC).
